Dikicioglu2018 - Genome-scale metabolic model of Saccharomyces cerevisiae including comprehensive iron metabolism network (BioModels MODEL1709260000): Glyoxylate and dicarboxylate metabolism
Organism: Saccharomyces cerevisiae S288C
14 reactions and 12 genes.
The model assigns no subsystems; reactions are grouped by the KEGG pathway of their KEGG reaction, so a group may be only a fragment of its pathway.

1. citrate to cis-aconitate(3-), cytoplasmic
   citrate <=> cis-aconitate + H2O  (cytoplasm)
   Genes: ACO1
   Evidence: PMID 15975908

2. glycine hydroxymethyltransferase
   L-serine + THF <=> 5,10-methylenetetrahydrofolate + H2O + L-glycine  (cytoplasm)
   Genes: SHM2
   Evidence: PMID 8852837

3. glycine hydroxymethyltransferase
   L-serine + THF <=> 5,10-methylenetetrahydrofolate + H2O + L-glycine  (mitochondrion)
   Genes: SHM1
   Evidence: PMID 22672422, 8852837

4. isocitrate lyase
   isocitrate => glyoxylate + succinate  (cytoplasm)
   Genes: ICL1

5. malate synthase
   acetyl-CoA + glyoxylate + H2O => (S)-malate + CoA + H+  (cytoplasm)
   Genes: DAL7 or MLS1

6. malate dehydrogenase, cytoplasmic
   (S)-malate + NAD <=> H+ + NADH + oxaloacetate  (cytoplasm)
   Genes: MDH2
   Evidence: PMID 11914276

7. malate dehydrogenase
   (S)-malate + NAD <=> H+ + NADH + oxaloacetate  (mitochondrion)
   Genes: MDH1
   Evidence: PMID 9175438

8. malate synthase
   acetyl-CoA + glyoxylate + H2O => (S)-malate + CoA + H+  (peroxisome)
   Genes: MLS1
   Evidence: PMID 11846793

9. malate dehydrogenase, peroxisomal
   (S)-malate + NAD <=> H+ + NADH + oxaloacetate  (peroxisome)
   Genes: MDH3
   Evidence: PMID 9175438

10. N-formyl-L-kynurenine amidohydrolase
   H2O + N-formyl-L-kynurenine => formate + H+ + L-kynurenine  (cytoplasm)
   Genes: BNA7
   Evidence: PMID 18205391

11. formate dehydrogenase
   formate + NAD => CO2 + NADH  (cytoplasm)
   Genes: FDH1

12. kynurenine aminotransferase
   L-kynurenine + pyruvate <=> L-alanine + kynurenic acid  (cytoplasm)
   Genes: BNA3
   Evidence: PMID 18205391

13. cis-aconitate(3-) to isocitrate
   cis-aconitate + H2O + 1e-14 Fe4S4 for other holoproteins <=> isocitrate + 1e-14 Fe4S4 for other holoproteins  (mitochondrion)
   Genes: ACO1
   Evidence: PMID 21623372

14. citrate to cis-aconitate(3-)
   citrate + 1e-14 Fe4S4 for other holoproteins <=> cis-aconitate + H2O + 1e-14 Fe4S4 for other holoproteins  (mitochondrion)
   Genes: ACO1
   Evidence: PMID 21623372

Genes: ACO1, FDH1, SHM2, SHM1, ICL1, MDH1, MDH2, MDH3, DAL7, MLS1, BNA7, BNA3